MNXR194839: NAD(P)H dehydrogenase (quinone)

Reaction: NADH (MNXM10) + thio-NAD (MNXM1102098) = thio-NADH (MNXM162778) + NAD(+) (MNXM8)
Not balanced or not checked.
Compounds:
- NADH (MNXM10; chebi:57945), C21H27N7O14P2, charge -2, SMILES NC(=O)C1=CN([C@@H]2O[C@H](COP(=O)([O-])OP(=O)([O-])OC[C@H]3O[C@@H](N4C=NC5=C4N=CN=C5N)[C@H](O)[C@@H]3O)[C@@H](O)[C@H]2O)C=CC1
- thio-NAD (MNXM1102098; metacycM:CPD-19562), C21H26N7O13P2S, charge -1, SMILES NC(=S)C1=CC=C[N+]([C@@H]2O[C@H](COP(=O)([O-])OP(=O)([O-])OC[C@H]3O[C@@H](N4C=NC5=C4N=CN=C5N)[C@H](O)[C@@H]3O)[C@@H](O)[C@H]2O)=C1
- thio-NADH (MNXM162778; sabiorkM:22887)
- NAD(+) (MNXM8; chebi:57540), C21H26N7O14P2, charge -1, SMILES NC(=O)C1=CC=C[N+]([C@@H]2O[C@H](COP(=O)([O-])OP(=O)([O-])OC[C@H]3O[C@@H](N4C=NC5=C4N=CN=C5N)[C@H](O)[C@@H]3O)[C@@H](O)[C@H]2O)=C1
EC numbers: 1.6.5.2 (NAD(P)H dehydrogenase (quinone))

The same reaction in each source database:
- SABIO-RK 15387: NADH + thio-NAD+ = NAD+ + thio-NADH
